# CDH6
Organism: Homo sapiens
Identifier: P55285
Protein name: Cadherin-6

Regulation collected from pathway and interaction resources:
1. Signalling regulators without a cited paper, each acts on CDH6: MMP7 [Fantom5, STRING, iTALK]
2. DNMT3A (DNA (cytosine-5)-methyltransferase 3A) represses transcription of CDH6 [TRRUST; PMID 19070387]
3. Binding partners, no direction known: CDH18 [HPRD, SPIKE; PMID 10207020, 10861224, 16189514]; CDH19 [HPRD, SPIKE; PMID 10861224, 16189514]; CDH6 [CellPhoneDB, HPRD; PMID 10207020, 10861224]

Intercellular roles and location: adhesion, cell adhesion, cell surface, cell surface ligand, intracellular, plasma membrane, plasma membrane transmembrane, receptor, transmembrane, transmembrane predicted